Relations of Homo sapiens GALNT6 in Recon X, through Pathway Commons
These relations were computed from reaction records, so a cited paper may support only one of the underlying steps.

GALNT6 catalyses a step that follows the step catalysed by SLC35A2 [PMID 8889805, 9010752, 9399569, 9562625, 9765313, 10767557 and 5 more].
GALNT6 catalyses a step that precedes the step catalysed by C1GALT1 [PMID 9765313, 10767557, 11677243, 12417297, 12507512, 12634319 and 1 more]; ENTPD4 [PMID 9556635, 9765313, 10393803, 10767557, 10858452, 12417297 and 3 more]; GCNT1 [PMID 9765313, 9915862, 10767557, 12417297, 12507512, 12634319 and 1 more]; ST6GALNAC1 [PMID 9765313, 10767557, 12417297, 12507512, 12634319, 15147861].
GALNT6 controls consumption of UDP-N-acetyl-D-galactosamine(2-) [PMID 9295285, 9394011, 9765313, 10767557, 12417297, 12507512 and 3 more].
GALNT6 controls production of Tn antigen [PMID 9765313, 10767557, 12417297, 12507512, 12634319, 15147861]; UDP(3-) [PMID 9295285, 9394011, 9765313, 10767557, 12417297, 12507512 and 3 more].